Reaction: 4-Fluorohistidine <-> NH3 + 4-Fluorourocanate (SABIO-RK)

Delftia acidovorans: histidine ammonia-lyase (EC 4.3.1.3). Source: Histidine ammonia-lyase. The use of 4-fluorohistidine in identification of the rate-determining step (PMID 1150653).
  - 4-Fluorohistidine => 4-Fluorourocanate + NH3; rate law Michaelis-Menten; pH 8, 25 °C; concentration(unknown compound) 0.12 mg/ml, Km(4-Fluorohistidine) 0.0064 ± 0.001 M, Vmax 1.133e-07 ± 6.667e-09 katal g^-1, concentration(4-Fluorohistidine) 0.00222 to 0.01111 M
  - 4-Fluorohistidine => 4-Fluorourocanate + NH3; rate law Michaelis-Menten; pH 8, 25 °C; concentration(4-Fluorohistidine) 0.00208 to 0.02 M, Vmax 5.667e-08 ± 5e-09 katal g^-1, Km(4-Fluorohistidine) 0.0069 ± 0.001 M, concentration(unknown compound) 0.12 mg/ml
  - 4-Fluorohistidine => NH3 + 4-Fluorourocanate; rate law Michaelis-Menten; pH 8, 25 °C; Km(4-Fluorohistidine) 0.00125 ± 0.00015 M, Vmax 1.533e-06 ± 5e-08 katal g^-1, concentration(unknown compound) 0.067 mg/ml, concentration(4-Fluorohistidine) 0.00026 to 0.01 M
  - 4-Fluorohistidine => 4-Fluorourocanate + NH3; rate law Michaelis-Menten; pH 8, 25 °C; concentration(4-Fluorohistidine) 0.00033 to 0.01 M, Km(4-Fluorohistidine) 0.0013 ± 0.00015 M, Vmax 9.167e-07 ± 3.333e-08 katal g^-1, concentration(unknown compound) 0.067 mg/ml
  - 4-Fluorourocanate + NH3 => 4-Fluorohistidine; rate law Michaelis-Menten; pH 8, 25 °C; concentration(unknown compound) 0.12 mg/ml, Vmax 3.333e-08 katal g^-1, Km(4-Fluorourocanate) 0.005 M